GDP + ATP = guanosine 3',5'-bis(diphosphate) + AMP
Rhea reaction RHEA:28098

Left side:
- GDP [GDP(3−)]: CHEBI:58189; formula C10H12N5O11P2, charge -3; SMILES Nc1nc2c(ncn2[C@@H]2O[C@H](COP(=O)([O-])OP(=O)([O-])[O-])[C@@H](O)[C@H]2O)c(=O)[nH]1
- ATP [ATP(4−)]: CHEBI:30616; formula C10H12N5O13P3, charge -4; SMILES Nc1ncnc2c1ncn2[C@@H]1O[C@H](COP(=O)([O-])OP(=O)([O-])OP(=O)([O-])[O-])[C@@H](O)[C@H]1O
Right side:
- guanosine 3',5'-bis(diphosphate) [guanosine 3',5'-bis(diphosphate)(5−)]: CHEBI:77828; formula C10H12N5O17P4, charge -5; SMILES Nc1nc2c(ncn2[C@@H]2O[C@H](COP(=O)([O-])OP(=O)([O-])O)[C@@H](OP(=O)([O-])OP(=O)([O-])[O-])[C@H]2O)c(=O)[nH]1
- AMP [adenosine 5'-monophosphate(2−)]: CHEBI:456215; formula C10H12N5O7P, charge -2; SMILES Nc1ncnc2c1ncn2[C@@H]1O[C@H](COP(=O)([O-])[O-])[C@@H](O)[C@H]1O
Reaction SMILES (left to right): NC1=NC2=C(N=CN2[C@@H]2O[C@H](COP(=O)([O-])OP(=O)([O-])[O-])[C@@H](O)[C@H]2O)C(=O)N1.NC1=NC=NC2=C1N=CN2[C@@H]1O[C@H](COP(=O)([O-])OP(=O)([O-])OP(=O)([O-])[O-])[C@@H](O)[C@H]1O>>NC1=NC2=C(N=CN2[C@@H]2O[C@H](COP(=O)([O-])OP(=O)([O-])O)[C@@H](OP(=O)([O-])OP(=O)([O-])[O-])[C@H]2O)C(=O)N1.NC1=NC=NC2=C1N=CN2[C@@H]1O[C@H](COP(=O)([O-])[O-])[C@@H](O)[C@H]1O
Status: approved, chemically balanced.
Cross-references: EcoCyc GDPPYPHOSKIN-RXN; MetaCyc GDPPYPHOSKIN-RXN

Enzymes curated in Swiss-Prot (1 proteins, 1 organisms):
- Bacillus subtilis (strain 168): yjbM, GTP pyrophosphokinase YjbM (O31611; physiological direction left-to-right; experimental; PMID:26460002)

Literature: PMID:18067544, PMID:26460002
